Pathway figure: Recent Advances in Herbal-Derived Products with Skin Anti-Aging Properties and Cosmetic Applications
Paper: Recent Advances in Herbal-Derived Products with Skin Anti-Aging Properties and Cosmetic Applications. Erika F. Costa, et al. Molecules. 2022 Nov;27(21):7518. PMC9658815, F2
Text mining of the figure suggests these Homo sapiens genes: SMAD2, SMAD4, SMAD3

Caption: TGF-β signaling pathway. AP-1, factor activating protein 1; SBE, SMAD-binding elements; TGF-β, transforming growth factor beta; TβRI, TGF-β type I receptor; TβRII, TGF-β type II receptor. The illustration was drawn using BioRender software.
